Organism: Homo sapiens

Complexes listed under this subunit:
- [this subunit], NTMT2 [PDB; PDB:6kds]
- [this subunit] x2, NTMT1 x2 [PDB; PDB:6kdq, PDB:5cvd]

Subunit: CENPA